arabinogalactan degradation locus of Bacteroides cellulosilyticus (PUL0546)

Experimentally studied polysaccharide utilization locus (dbCAN-PUL).
Substrate: arabinogalactan
Direction: degradation
Organism: Bacteroides cellulosilyticus
Genome: CP012801.1, 3762614-3783277
Loci: BcellWH2_02969-BcellWH2_02976
Evidence: RNA-Seq
PMID: 23976882
CAZyme families: CBM13,CBM32,GH2,GH30_4,GH51_2
Paper: Effects of diet on resource utilization by a model human gut microbiota containing Bacteroides cellulosilyticus WH2, a symbiont with an extensive glycobiome. 23976882, PLoS Biol. 2013;11(8):e1001637. doi: 10.1371/journal.pbio.1001637. Epub 2013 Aug 20.

The human gut microbiota is an important metabolic organ, yet little is known about how its individual species interact, establish dominant positions, and respond to changes in environmental factors such as diet. In this study, gnotobiotic mice were colonized with an artificial microbiota comprising 12 sequenced human gut bacterial species and fed oscillating diets of disparate composition. Rapid, reproducible, and reversible changes in the structure of this assemblage were observed. Time-series microbial RNA-Seq analyses revealed staggered functional responses to diet shifts throughout the assemblage that were heavily focused on carbohydrate and amino acid metabolism. High-resolution shotgun metaproteomics confirmed many of these responses at a protein level. One member, Bacteroides cellulosilyticus WH2, proved exceptionally fit regardless of diet. Its genome encoded more carbohydrate active enzymes than any previously sequenced member of the Bacteroidetes. Transcriptional profiling indicated that B. cellulosilyticus WH2 is an adaptive forager that tailors its versatile carbohydrate utilization strategy to available dietary polysaccharides, with a strong emphasis on plant-derived xylans abundant in dietary staples like cereal grains. Two highly expressed, diet-specific polysaccharide utilization loci (PULs) in B. cellulosilyticus WH2 were identified, one with characteristics of xylan utilization systems. Introduction of a B. cellulosilyticus WH2 library comprising >90,000 isogenic transposon mutants into gnotobiotic mice, along with the other artificial community members, confirmed that these loci represent critical diet-specific fitness determinants. Carbohydrates that trigger dramatic increases in expression of these two loci and many of the organism's 111 other predicted PULs were identified by RNA-Seq during in vitro growth on 31 distinct carbohydrate substrates, allowing us to better interpret in vivo RNA-Seq and proteomics data. These results offer insight into how gut microbes adapt to dietary perturbations at both a community level and from the perspective of a well-adapted symbiont with exceptional saccharolytic capabilities, and illustrate the value of artificial communities.

Genes in order:

BcellWH2_02968 (tmoS_16), 1-4 (+): hypothetical protein
BcellWH2_02969 (tmoS_16), 1-3942 (+): transcription factor, HTH_AraC,HTH_AraC,DBD-SUPERFAMILY + 0036286,DBD-SUPERFAMILY + 0035607
BcellWH2_02970, 4110-6932 (+): CAZyme, CBM13
BcellWH2_02971 (lacZ_16), 7114-9513 (+): CAZyme, GH2
BcellWH2_02972, 9725-12892 (+): transporter, TC 1.B.14.6.1
BcellWH2_02973, 12946-14934 (+): SusD family protein
BcellWH2_02974 (nedA_1), 14958-16301 (+): CAZyme, CBM32
BcellWH2_02975, 16413-17981 (+): CAZyme, GH30_4
BcellWH2_02976, 18151-20664 (+): CAZyme, GH51_2